Regulatory mechanisms of NLRP3 inflammasome assembly
The NLRP3 and Pyrin Inflammasomes: Implications in the Pathophysiology of Autoinflammatory Diseases. Carlos de Torre-Minguela, et al. Front Immunol. 2017;8:43. PMC5271383, Figure 2

Regulatory mechanisms of NLRP3 inflammasome assembly. The expression levels of NLRP3 are regulated by miR-223 in basal conditions but can be upregulated after cell recognition of pathogen-associated molecular patterns that induce NF-κB signaling pathway. The activation of NLRP3 by cellular damage signals as intracellular K+ decrease or reactive oxygen species (ROS) production requires a deubiquitylation of NLRP3 by BRCC3 and also their interaction with NEK7, only available during interphase. External signals, such as interferons (IFNs) or prostaglandin E2 (PGE2), negatively regulate NLRP3 through different mechanisms. The increase in nitric oxide (NO) produced by inducible nitric oxide synthase (iNOS) leads to the S-nitrosylation of NLRP3 impairing the assembly of the NLRP3 inflammasome. The increase of cyclic AMP (cAMP) induced by PGE2 signaling via prostaglandin E2 receptor 4 (EP4) activates the phosphorylation of NLRP3 reducing its oligomerization and increasing its ubiquitination to be degraded in autophagosomes. The interaction with pyrin domain-only proteins (POPs) can regulate NLRP3 inflammasome assembly by sequestering ASC or NLRP3.

Automatic matches of the figure's words to Homo sapiens gene names (unchecked): IFNR, BRCC3, NLRP3, MIR223, NEK7
